Organism: Pseudomonas savastanoi pv. phaseolicola (Pseudomonas syringae pv. phaseolicola)

Sub-pathway: L-arginine from L-ornithine and carbamoyl phosphate
Step 1 of 3: Ornithine carbamoyltransferase 1, anabolic, gene argF, UniProt Q02047, EC 2.1.3.3
  carbamoyl phosphate + L-ornithine = L-citrulline + phosphate + H(+) [RHEA:19513] PMID:3592910
  Regulation: Reversibly inhibited by inhibited by phaseolotoxin and octicidine.
  Location: Cytoplasm
  Evidence for the pathway: curator inference (PMID:3592910)
Step 1 of 3: Ornithine carbamoyltransferase 2, anabolic, gene argK, UniProt P68747, EC 2.1.3.3
  carbamoyl phosphate + L-ornithine = L-citrulline + phosphate + H(+) [RHEA:19513] PMID:3592910
  Location: Cytoplasm
  Function: Plays an important role in the survival and pathogenicity of P.syringae (PubMed:1522066). Phaseolotoxin is a virulence factor that inhibits the catalysis of the host OTCase (PubMed:1522066, PubMed:16453811). Phaseolotoxin-producing bacteria do not suffer autointoxication because they possess the anabolic OTCase ArgK which can function even in the presence of phaseolotoxin (PubMed:1522066, PubMed:16453811, PubMed:3592910). Reversibly catalyzes the transfer of the carbamoyl group from carbamoyl phosphate (CP) to the N(epsilon) atom of ornithine (ORN) to produce L-citrulline, which is a substrate for argininosuccinate synthetase, the enzyme involved in the final step in arginine biosynthesis (PubMed:3592910).
  Evidence for the pathway: curator inference (PMID:3592910)

Pathway: L-arginine biosynthesis (amino-acid biosynthesis) in Pseudomonas savastanoi pv. phaseolicola (Pseudomonas syringae pv. phaseolicola).
